Target: CHCHD2
Organism: Homo sapiens
Identifier: Q9Y6H1
Protein name: Coiled-coil-helix-coiled-coil-helix domain-containing protein 2

Regulation collected from pathway and interaction resources:
- ABL1 (Tyrosine-protein kinase ABL1) acts on CHCHD2 [PhosphoSite; PMID 27913209, 29540477, 33257573]
- Signalling regulators without a cited paper, each acts on CHCHD2: BCR/ABL fusion [PhosphoSite]
- Phosphorylation at Tyr99 by ABL1 [PhosphoSite]
- Binding partners, no direction known: CHCHD10 [HINT, IntAct; PMID 27499296, 30084972, 30496485, 30530185]; POLDIP2 [HINT, HuRI, IntAct; PMID 27499296, 33961781, 32296183]

Intercellular roles and location: intracellular